Pathway figure: Isotopomers of the glycerol moiety of acylglycerols from [U-13C3]pyruvate metabolized through the citric acid cycle
Paper: Metabolism of Glycerol, Glucose, and Lactate in the Citric Acid Cycle Prior to Incorporation into Hepatic Acylglycerols. Eunsook S. Jin, et al. J Biol Chem. 2013 May 17;288(20):14488-14496. PMC3656303, FIGURE 2

Caption: Isotopomers of the glycerol moiety of acylglycerols from [U-13C3]pyruvate metabolized through the citric acid cycle. A, the entry of [U-13C3]pyruvate through pyruvate carboxylase (PC) results in [1,2,3-13C3]oxaloacetate (OAA), which equilibrates in the symmetric fumarate (Fum) pool, producing both [1,2,3-13C3]oxaloacetate and [2,3,4-13C3]oxaloacetate. These two isotopomers can be converted to the [U-13C3]glycerol, [1,2-13C2]glycerol, and [2,3-13C2]glycerol moieties of acylglycerols in liver through the glyceroneogenic process. When the oxaloacetate isotopomers pass through citrate synthase, doubly labeled oxaloacetate isotopomers (i.e. [1,2,-13C2]oxaloacetate and [3,4-13C2]oxaloacetate) are formed and subsequently produce [1,2-13C2]glycerol, [2,3-13C2]glycerol, [1-13C1]glycerol, and [3-13C1]glycerol moieties. Metabolism of labeled pyruvate through the alternative pathway is shown in B. The entry of [U-13C3]pyruvate through pyruvate dehydrogenase (PDH) produces [4,5-13C2]citrate after condensation with oxaloacetate, resulting in [1,2,-13C2]oxaloacetate and [3,4-13C2]oxaloacetate and consequently [1,2-13C2]glycerol, [2,3-13C2]glycerol, [1-13C1]glycerol, and [3-13C1]glycerol moieties. The appearance of [1,2,3-13C3]succinate and [2,3,4-13C3]succinate (quartets in the C2 and C3 resonance in ) and [2,3-13C2]glutamate and [1,2,3-13C3]glutamate (or glutamine; doublets in the C3 resonance in ) are evidence of [U-13C3]pyruvate entry through the pyruvate carboxylase pathway. In contrast, the appearance of [4,5-13C2]glutamate (doublets in the C4 resonance in ) is evidence of [U-13C3]pyruvate entry through the pyruvate dehydrogenase pathway. The metabolites underlined (i.e. the glycerol moiety of acylglycerols, succinate (Suc), glutamate and glutamine) were detected using 13C NMR. ○, 12C; ●, 13C. PEP, phosphoenolpyruvate; CAC, citric acid cycle; α-kG, α-ketoglutarate.
